unm_ty105g (ZFIN:ZDB-GENE-070117-584)
Organism: Danio rerio
Type: Gene Ontology causal activity model

Annotated activities:
- ZDB-GENE-070117-584 acts causally upstream of or within developmental pigmentation [PMID 9007256]